MNXR184159: reaction in the MetaNetX namespace

Reaction: (9E)-dodecenoyl-CoA + 2 FERROCYTOCHROME-B5 + O2 = (8E,10E)-dodeca-8,10-dienoyl-CoA + 2 FERRICYTOCHROME-B5 + 2 H2O
Not balanced or not checked.
Compounds:
- (9E)-dodecenoyl-CoA (MNXM147641; metacycM:CPD-17795), C33H52N7O17P3S, charge -4, SMILES CC/C=C/CCCCCCCC(=O)SCCNC(=O)CCNC(=O)[C@H](O)C(C)(C)COP(=O)([O-])OP(=O)([O-])OC[C@H]1O[C@@H](N2C=NC3=C2N=CN=C3N)[C@H](O)[C@@H]1OP(=O)([O-])[O-]
- FERROCYTOCHROME-B5 (MNXM726613; seedM:cpd27031), C34H30FeN4O4*, charge -2, SMILES [*][Fe-2]123N4C5=CC6=C(C=C)C(C)=C(C=C7C(C)=C(CCC(=O)[O-])C(=[N+]71)[CH+]C1=C(CCC(=O)[O-])C(C)=C(C=C4C(C=C)=C5C)N12)N63
- O2 (MNXM735438; chebi:15379), O2, charge 0, SMILES O=O
- (8E,10E)-dodeca-8,10-dienoyl-CoA (MNXM148567; metacycM:CPD-17796), C33H50N7O17P3S, charge -4, SMILES C/C=C/C=C/CCCCCCC(=O)SCCNC(=O)CCNC(=O)[C@H](O)C(C)(C)COP(=O)([O-])OP(=O)([O-])OC[C@H]1O[C@@H](N2C=NC3=C2N=CN=C3N)[C@H](O)[C@@H]1OP(=O)([O-])[O-]
- FERRICYTOCHROME-B5 (MNXM726595; seedM:cpd27029), C34H30FeN4O4*, charge -1, SMILES [*][Fe-]123N4C5=CC6=C(C=C)C(C)=C(C=C7C(C)=C(CCC(=O)[O-])C(=[N+]71)[CH+]C1=C(CCC(=O)[O-])C(C)=C(C=C4C(C=C)=C5C)N12)N63
- H2O (WATER; mnx:WATER), H2O, charge 0, SMILES [H]O[H]

The same reaction in each source database:
- ModelSEED rxn41634: O2 + 2 H+ + 2 FERROCYTOCHROME-B5 + (9E)-dodecenoyl-CoA = 2 H2O + 2 FERRICYTOCHROME-B5 + (8E,10E)-dodeca-8,10-dienoyl-CoA
